Olfr750 (MGI:MGI:3030584)
Organism: Mus musculus
Type: Gene Ontology causal activity model

Annotated activities:
- Or6s1 acts causally upstream of or within sensory perception of smell [PMID 14611657]
- Or6s1 acts causally upstream of or within G protein-coupled receptor signaling pathway [PMID 14611657]
- Or6s1 has olfactory receptor activity [PMID 14611657]
Other statements:
- Or6s1 (located in membrane) [PMID 14611657]